Organism: Bacillus subtilis 168
Source: SubtiWiki

Genes in order:
1. ruvA (BSU_27740): Holliday junction DNA helicase
2. ruvB (BSU_27730): Holliday junction DNA helicase
3. yrzS (BSU_27729): unknown
4. queA (BSU_27720): S-adenosylmethionine tRNA ribosyltransferase
5. tgt (BSU_27710): tRNA-guanine transglycosylase
6. yrbF (BSU_27700): Sec translocon accessory complex subunit

Repressed by: lexA

Operon: ruvA to yrbF operon
